med10 (ZFIN:ZDB-GENE-070117-2423)
Organism: Danio rerio
Type: Gene Ontology causal activity model

Annotated activities:
- med10 acts causally upstream of or within atrioventricular canal development [genetic interaction: PMID 27343557]
- med10 acts causally upstream of or within cardiac jelly development [mutant phenotype: PMID 27343557]
- med10 acts causally upstream of or within heart development [mutant phenotype: PMID 17208216]